Regulator: PSTPIP1
Type: protein
Organism: Homo sapiens
Identifier: O43586
Protein name: Proline-serine-threonine phosphatase-interacting protein 1

Targets:
- PSTPIP1 down-regulates ABL1 (indirect). PMID 11163214
- PSTPIP1 up-regulates the activity of PTPN18 by binding. PMID 9422760
- PSTPIP1 down-regulates DNM2 by binding. PMID 18480402